FRYL (FRY-like)
Signalling relations curated in SPIKE. Organism: Homo sapiens.

Interacts with: YWHAB (IP) [PMID 15324660, 17353931]; BAK1 (IP) [PMID 17353931]; YWHAG (IP) [PMID 17353931]; DISC1 (Y2H) [PMID 17043677, 17145710]